A glycan

[Properties]
* Mass: 1914.7 (Asn)
* Composition: (Gal)2 (GlcNAc)4 (Man)3 (Neu5Ac)1 (Asn)1

Name of this glycan: (Gal)2 (GlcNAc)4 (Man)3 (Neu5Ac)1 (Asn)1
KEGG glycan G10692

[Cross-references]
* CCSD
* GlyTouCan: G75850OP
* JCGGDB: JCGG-STR011434
